Source: MetaCyc pathway diagram

Processes:
1. A + rot-2'-enonate + H+ => deguelin + A(H2)
   catalysed by: deguelin cyclase (inhibited by chloride)
2. deguelin => tephrosin
3. rot-2'-enonate + H+ + A => rotenone + A(H2)
4. rotenone => rotenolone

The pathway described above is: rotenoid biosynthesis II

Identifier: PWY-6425
